Cgn
Organism: Mus musculus
Protein name: Cingulin

Receptors in cell-cell communication lists:
F11r (Junctional adhesion molecule A): listed by Baccin 2020, Cain 2020, Skelly 2018; membrane ligand; curators' verdict: not expressed; PMID 10877843
Ocln (Occludin): listed by Cain 2020, LIANA mouse consensus, Skelly 2018
Tgfbr1 (TGF-beta receptor type-1): listed by Cain 2020, LIANA mouse consensus, Skelly 2018
Tgfbr2 (TGF-beta receptor type-2): listed by Cain 2020, LIANA mouse consensus, Skelly 2018